Organism: Saccharomyces cerevisiae S288C
General function: transcription, DNA-templated
Specific function: Positive transcriptional factor that acts as a component of the stress responsive system. Recognizes and binds to the stress response element (STRE) which is involved in the response to various forms of stress (heat, oxidative, osmotic, etc.). Involved in the regulation of the CTT1, DDR2, HSP12 genes.

## Pathways
Stress-activated signalling pathways: high osmolarity test 1 (PW002773)

## Gene Ontology
Function: positive regulation of transcription from RNA polymerase II promoter in response to alkaline pH; positive regulation of transcription from RNA polymerase II promoter in response to amino acid starvation; metal ion binding; positive regulation of transcription from RNA polymerase II promoter in response to arsenic-containing substance; cytosol; positive regulation of transcription from RNA polymerase II promoter in response to cold; nucleus; positive regulation of transcription from RNA polymerase II promoter in response to ethanol; positive regulation of transcription from RNA polymerase II promoter; positive regulation of transcription from RNA polymerase II promoter in response to freezing; positive regulation of transcription from RNA polymerase II promoter in response to heat stress; positive regulation of transcription from RNA polymerase II promoter in response to glucose starvation; transcription, DNA-templated; positive regulation of transcription from RNA polymerase II promoter in response to hydrogen peroxide; chromatin remodeling; positive regulation of transcription from RNA polymerase II promoter in response to hydrostatic pressure; replicative cell aging; positive regulation of transcription from RNA polymerase II promoter in response to increased salt; core promoter proximal region sequence-specific DNA binding; positive regulation of transcription from RNA polymerase II promoter in response to nitrosative stress; RNA polymerase II transcription factor activity, sequence-specific DNA binding; positive regulation of transcription from RNA polymerase II promoter in response to zinc ion starvation; transcription factor activity, RNA polymerase II core promoter proximal region sequence-specific binding; regulation of replicative cell aging by regulation of transcription from RNA polymerase II promoter in response to caloric restriction; age-dependent response to oxidative stress involved in chronological cell aging; cellular response to acidic pH; positive regulation of transcription from RNA polymerase II promoter in response to a hypotonic environment; positive regulation of transcription from RNA polymerase II promoter in response to acidic pH

Protein: Zinc finger protein MSN4 (MSN4, YKL062W, UniProt P33749); also called Multicopy suppressor of SNF1 protein 4